Tricarboxylic acid cycle in Staphylococcus aureus (strain Mu3 / ATCC 700698)

Class: Carbohydrate metabolism

Sub-pathway: succinate from succinyl-CoA (ligase route)
Step 1 of 1: Succinate--CoA ligase [ADP-forming] subunit beta, gene sucC (SAHV_1235), UniProt A7X1L8, EC 6.2.1.5
  succinyl-CoA + ADP + phosphate => succinate + ATP + CoA [RHEA:17661]
  succinyl-CoA + GDP + phosphate => GTP + succinate + CoA [RHEA:22120]
  Cofactors: Mg(2+)
  Function: Succinyl-CoA synthetase functions in the citric acid cycle (TCA), coupling the hydrolysis of succinyl-CoA to the synthesis of either ATP or GTP and thus represents the only step of substrate-level phosphorylation in the TCA. The beta subunit provides nucleotide specificity of the enzyme and binds the substrate succinate, while the binding sites for coenzyme A and phosphate are found in the alpha subunit.
  Evidence for the pathway: by sequence model
